USP45 (Homo sapiens): relations recorded in Comparative Toxicogenomics Database
This database curates links between chemicals and genes. Its gene-to-gene pairs are inferred by rule, often only because both genes are linked to the same chemical, so the cited papers may not show a direct effect.

USP45 is affected by 17beta-estradiol [PMID 31614463]; Aflatoxin B2 alpha [PMID 30157460]; Arsenic [PMID 25304211]; CGP 52608 [PMID 28238834]; FR900359 [PMID 37730182]; Manganese [PMID 17175027]; acrolein [PMID 32699268]; aflatoxin B1 [PMID 30157460]; all-trans-retinoic acid [PMID 33167477]; alpha-pinene [PMID 32699268]; benzo[e]pyrene [PMID 30157460]; bortezomib [PMID 20977926]; doxorubicin [PMID 29803840]; formaldehyde [PMID 23649840]; gallic acid [PMID 34408198]; manganese(II) chloride [PMID 17175027]; methapyrilene [PMID 30157460]; methyl methanesulfonate [PMID 23649840]; methylmercury chloride [PMID 28001369]; ozone [PMID 32699268]; paracetamol [PMID 26690555, 33387578]; sunitinib [PMID 31533062]; trichostatin A [PMID 24935251]; valproic acid [PMID 24935251, 29154799]; volatile organic compound [PMID 32699268].
USP45 is affected by vorinostat [PMID 27188386].
USP45 is in a complex with RORA.